2-Methylcitrate (Saccharomyces cerevisiae): relations recorded in KEGG
Pathway Commons derived these pairs by rule from the database's reactions. Any PMIDs belong to those reactions, and may not test the pair.

2-Methylcitrate is used to produce (Z)-but-2-ene-1,2,3-tricarboxylic acid.